Pathway figure: Molecular mechanisms involved in autophagy and NAFLD.Notes: 1
Paper: Autophagy: a new target for nonalcoholic fatty liver disease therapy. Yuqing Mao, et al. Hepat Med. 2016;8:27-37. PMC4822806, F3
Automatic matches of the figure's words to Homo sapiens gene names (unchecked): TSC2, TSC1, PTEN, MTOR, NEB

Caption: Molecular mechanisms involved in autophagy and NAFLD.Notes: 1. A small vascular sac called an isolation membrane is formed to enclose lipid droplets, which results in a double membrane structure called an autophagosome, which subsequently fuses with a lysosome to degrade lipid droplets into FFA. 2. Growth factor activates the PI3K/Akt signaling pathway to active mTOR, leading to phosphorylation of the ULK1 complex, resulting in inhibition of autophagy formation. Short-term resistance may activate autophagy via inhibition of mTOR, while long-term lipotoxicity impairs autophagy by inhibition of the FOXO pathway. 3. The class III PI3K/Beclin-1 complex positively regulates autophagy. 4. Increased FFA oxidation causes mitochondrial oxidative stress and activates autophagy. ROS also promotes cell apoptosis and JNK phosphorylation, which stimulates Bcl-2 phosphorylation and Bcl-2/Beclin-1 disassociation, resulting in apoptosis and autophagy, respectively. Likewise, ROS promotes NF-κB translocation into the nucleus, causing inflammatory cascades and liver injury. 5. Obesity causes ER stress, which activates autophagy and promotes adipogenesis-related gene expression such as FAS, SCD, leading to the synthesis of adipocytes. 6. Autophagy may show an inhibitory effect on adipocyte differentiation from WAT to BAT. 7. MP-activated protein kinase (AMPK) inhibits mTOR, and ultimately activates autophagy.Abbreviations: NAFLD, nonalcoholic fatty liver disease; FFA, free fatty acid; ROS, reactive oxygen species; ER, endoplasmic reticulum; WAT, white adipose tissue; BAT, brown adipose tissue.
